PCA3 (Homo sapiens): relations recorded in Comparative Toxicogenomics Database

PCA3 is affected by 17beta-hydroxy-5alpha-androstan-3-one [PMID 35691152]; 2,2':5',2''-terthiophene [PMID 35691152]; propofol [PMID 35238236].